Twist2 (MGI:MGI:104685)
Organism: Mus musculus
Type: Gene Ontology causal activity model

Annotated activities:
- Twist2 has DNA-binding transcription factor activity [direct assay: PMID 7589808]
- Twist2 has chromatin binding; input Tnf [direct assay: PMID 16831897]
- Twist2 acts causally upstream of or within negative regulation of transcription by RNA polymerase II (input Fas) [genetic interaction: PMID 14654692]
- Twist2 acts causally upstream of or within positive regulation of keratinocyte proliferation [mutant phenotype: PMID 20574024]
- Twist2 acts causally upstream of or within cornea development in camera-type eye (results in development of cornea stroma) [mutant phenotype: PMID 20574024]
- Twist2 acts causally upstream of or within embryonic cranial skeleton morphogenesis [genetic interaction: PMID 15030764]
- Twist2 acts causally upstream of or within negative regulation of transcription by RNA polymerase II [genetic interaction: PMID 19090621]
- Twist2 acts causally upstream of or within negative regulation of DNA binding [direct assay: PMID 14654692]
- Twist2 acts causally upstream of or within negative regulation of myeloid cell differentiation (occurs in bone marrow) [mutant phenotype: PMID 19090621]
- Twist2 acts causally upstream of or within negative regulation of transcription by RNA polymerase II (input Tnf) [direct assay: PMID 16831897]
- Twist2 acts causally upstream of or within regulation of transcription by RNA polymerase II [direct assay: PMID 7589808]
- Twist2 acts causally upstream of or within negative regulation of molecular function [direct assay: PMID 15030764]
- Twist2 acts causally upstream of or within osteoblast differentiation [mutant phenotype: PMID 15030764]
- Twist2 acts causally upstream of or within face morphogenesis [mutant phenotype: PMID 20691403]
- Twist2 acts causally upstream of or within negative regulation of cell population proliferation [mutant phenotype: PMID 19090621]
- Twist2 acts causally upstream of or within negative regulation of osteoblast differentiation [mutant phenotype: PMID 15030764]
- Twist2 acts causally upstream of or within negative regulation of tumor necrosis factor production [mutant phenotype: PMID 16831897]
- Twist2 acts causally upstream of or within negative regulation of transcription by RNA polymerase II (input Srebf1) [genetic interaction: PMID 14654692]
- Twist2 has protein binding; input Srebf1 [physical interaction: PMID 14654692]
- Twist2 has protein binding; input Runx1 [physical interaction: PMID 19090621]
- Twist2 has protein domain specific binding; input Runx2 [physical interaction: PMID 15030764]
- Twist2 has transcription factor binding [direct assay: PMID 14654692]
Other statements:
- Twist2 (part of transcription regulator complex) [physical interaction: PMID 7589808]